Left side:
- fecosterol: CHEBI:17038; formula C28H46O, charge 0; SMILES C=C(CC[C@@H](C)[C@H]1CC[C@H]2C3=C(CC[C@]12C)[C@@]1(C)CC[C@H](O)C[C@@H]1CC3)C(C)C
Right side:
- episterol: CHEBI:23929; formula C28H46O, charge 0; SMILES C=C(CC[C@@H](C)[C@H]1CC[C@H]2C3=CC[C@H]4C[C@@H](O)CC[C@]4(C)[C@H]3CC[C@]12C)C(C)C
Reaction SMILES (left to right): [H][C@@]12CCC3=C(CC[C@@]4(C)[C@@]3([H])CC[C@]4([H])[C@H](C)CCC(=C)C(C)C)[C@@]1(C)CC[C@H](O)C2>>[H][C@@]12C/C=C3\[C@]([H])(CC[C@@]4(C)[C@@]3([H])CC[C@]4([H])[C@H](C)CCC(=C)C(C)C)[C@@]1(C)CC[C@H](O)C2
Status: approved, chemically balanced.

Enzymes curated in Swiss-Prot (6 proteins, 6 organisms):
- Saccharomyces cerevisiae (strain ATCC 204508 / S288c) (Baker's yeast): ERG2, C-8 sterol isomerase ERG2 (P32352; physiological direction left-to-right; experimental)
- Aspergillus fumigatus (strain ATCC MYA-4609 / CBS 101355 / FGSC A1100 / Af293) (Neosartorya fumigata): erg2, C-8 sterol isomerase erg2 (Q4WJU9; physiological direction left-to-right; by similarity)
- Candida albicans (strain SC5314 / ATCC MYA-2876) (Yeast): ERG2, C-8 sterol isomerase ERG2 (A0A1D8PCB9; physiological direction left-to-right; by similarity)
- Gibberella zeae (strain ATCC MYA-4620 / CBS 123657 / FGSC 9075 / NRRL 31084 / PH-1) (Wheat head blight fungus) (Fusarium graminearum): ERG2, C-8 sterol isomerase ERG2 (I1RT23; physiological direction left-to-right; by similarity)
- Schizosaccharomyces pombe (strain 972 / ATCC 24843) (Fission yeast): erg2, C-8 sterol isomerase erg2 (P87113; physiological direction left-to-right; curator inference; PMID:18310029)
- Verticillium dahliae (strain VdLs.17 / ATCC MYA-4575 / FGSC 10137) (Verticillium wilt): ERG2, C-8 sterol isomerase ERG2 (G2WU90; physiological direction left-to-right; by similarity)

Literature: PMID:8988026, PMID:1779709

These participants make up RHEA:33435: fecosterol = episterol
Gene Ontology function: GO:0000247 C-8 sterol isomerase activity
Cross-references: MetaCyc RXN3O-203; KEGG R07497
Comment: Reaction catalysed by C-8 sterol isomerase (ERG2)
